CDKN2B (cyclin dependent kinase inhibitor 2B)
Homo sapiens, CollecTRI2

Regulator class: candidate transcription cofactor
Content: signed links from curated resources and from text mining of abstracts (ExTRI2); counts in brackets are statements of an increase or a decrease

Activated targets (9):
- ACAN (aggrecan): ExTRI2; PMID 36915153
- ADGRG2 (adhesion G protein-coupled receptor G2): ExTRI2 (2 up, 0 down); PMID 33303626
- BAX (BCL2 associated X, apoptosis regulator): ExTRI2; PMID 25387678
- BMP2 (bone morphogenetic protein 2): ExTRI2 (2 up, 0 down); PMID 15363171, 36915153
- CDH2 (cadherin 2): ExTRI2; PMID 35750242
- CDKN1C (cyclin dependent kinase inhibitor 1C): ExTRI2; PMID 16943770
- COL2A1 (collagen type II alpha 1 chain): ExTRI2; PMID 36915153
- RPRD1A (regulation of nuclear pre-mRNA domain containing 1A): ExTRI2; PMID 12470661, 22580456
- VIM (vimentin): ExTRI2; PMID 28396463, 35750242

Repressed targets (26):
- ABCB1 (ATP binding cassette subfamily B member 1): ExTRI2; PMID 22364296
- BCL2 (BCL2 apoptosis regulator): ExTRI2 (0 up, 3 down); PMID 14676836, 25387678
- CCND1 (cyclin D1): ExTRI2; PMID 25387678
- CCND3 (cyclin D3): ExTRI2; PMID 35710090
- CDC25A (cell division cycle 25A): ExTRI2; PMID 9163429
- CDH1 (cadherin 1): ExTRI2; PMID 35750242
- CDK2 (cyclin dependent kinase 2): ExTRI2; PMID 9042862
- CDK4 (cyclin dependent kinase 4): ExTRI2 (0 up, 2 down); PMID 25387678, 9042862, 30176239
- CDK6 (cyclin dependent kinase 6): ExTRI2; PMID 9422538, 8595411
- CDKN1A (cyclin dependent kinase inhibitor 1A): ExTRI2 (0 up, 4 down); PMID 23593430, 35710090, 15528212, 8957087
- CDKN2A (cyclin dependent kinase inhibitor 2A): ExTRI2 (1 up, 1 down); PMID 24225082, 9514272, 8519415, 11563632, 21081134, 9446664
- CEBPA (CCAAT enhancer binding protein alpha): ExTRI2; PMID 24103848
- COL6A3 (collagen type VI alpha 3 chain): ExTRI2; PMID 36504889
- CYP1A1 (cytochrome P450 family 1 subfamily A member 1): ExTRI2; PMID 17070097
- DHFR (dihydrofolate reductase): ExTRI2 (1 up, 2 down); PMID 11380466, 11106643
- DNMT1 (DNA methyltransferase 1): ExTRI2; PMID 36504889
- DUSP1 (dual specificity phosphatase 1): ExTRI2; PMID 34436551
- ENO1 (enolase 1): ExTRI2; PMID 33824349
- FOXM1 (forkhead box M1): ExTRI2; PMID 34335925
- IFI27 (interferon alpha inducible protein 27): ExTRI2; PMID 10362250
- MMP3 (matrix metallopeptidase 3): ExTRI2 (0 up, 2 down); PMID 28396463
- MYOG (myogenin): ExTRI2; PMID 35710090
- S100A10 (S100 calcium binding protein A10): ExTRI2; PMID 11563632
- SFPQ (splicing factor proline and glutamine rich): ExTRI2; PMID 36915153
- SOX9 (SRY-box transcription factor 9): ExTRI2; PMID 36915153
- TP63 (tumor protein p63): ExTRI2; PMID 7679907

Targets with no sign in the literature, given a negative sign by the database's default rules (10):
- MECOM (MDS1 and EVI1 complex locus): ExTRI2; PMID 11417490
- GDF15 (growth differentiation factor 15): ExTRI2; PMID 33948810
- HMOX1 (heme oxygenase 1): ExTRI2; PMID 26782424
- GATA2 (GATA binding protein 2): ExTRI2; PMID 28760552
- PSPC1 (paraspeckle component 1): ExTRI2; PMID 9753657
- GDF5 (growth differentiation factor 5): ExTRI2; PMID 23825960
- TBP (TATA-box binding protein): ExTRI2; PMID 7628453
- ICAM1 (intercellular adhesion molecule 1): ExTRI2; PMID 32499243
- MAP1B (microtubule associated protein 1B): ExTRI2; PMID 28760552
- ARG1 (arginase 1): ExTRI2; PMID 28760552
